# Zosurabalpin (USAN/INN)
KEGG drug D12652

Properties
  Formula: C43H50N8O5S
  Exact mass: 790.3625
  Mol weight: 790.97

Efficacy
  Antibacterial

Comment
  Treatment of bacterial infections

Cross-references
  CAS: 2379336-76-0
  PubChem: 497621065
  PDB-CCD: VB6[PDBj]
